Glycolysis in Methylococcus capsulatus (strain ATCC 33009 / NCIMB 11132 / Bath)

Class: Carbohydrate degradation

Sub-pathway: D-glyceraldehyde 3-phosphate and glycerone phosphate from D-glucose
Step 2 of 4: Glucose-6-phosphate isomerase, gene pgi (MCA1247), UniProt Q609I7, EC 5.3.1.9
  alpha-D-glucose 6-phosphate = beta-D-fructose 6-phosphate [RHEA:11816]
  Location: Cytoplasm
  Evidence for the pathway: by sequence model
Step 3 of 4: Pyrophosphate--fructose 6-phosphate 1-phosphotransferase, gene pfp (MCA1251), UniProt Q609I3, EC 2.7.1.90
  beta-D-fructose 6-phosphate + diphosphate = beta-D-fructose 1,6-bisphosphate + phosphate + H(+) [RHEA:13613] PMID:19054082
  Cofactors: Mg(2+), Co(2+), Mn(2+)
  Regulation: Non-allosteric.
  Location: Cytoplasm
  Evidence for the pathway: by sequence model

Sub-pathway: D-glyceraldehyde 3-phosphate from glycerone phosphate
Step 1 of 1: Triosephosphate isomerase, gene tpiA (MCA0674), UniProt Q60B10, EC 5.3.1.1
  D-glyceraldehyde 3-phosphate = dihydroxyacetone phosphate [RHEA:18585]
  Location: Cytoplasm
  Function: Involved in the gluconeogenesis. Catalyzes stereospecifically the conversion of dihydroxyacetone phosphate (DHAP) to D-glyceraldehyde-3-phosphate (G3P).
  Evidence for the pathway: by sequence model

Sub-pathway: pyruvate from D-glyceraldehyde 3-phosphate
Step 2 of 5: Phosphoglycerate kinase, gene pgk (MCA2021), UniProt Q606J5, EC 2.7.2.3
  (2R)-3-phosphoglycerate + ATP = (2R)-3-phospho-glyceroyl phosphate + ADP [RHEA:14801]
  Location: Cytoplasm
  Evidence for the pathway: by sequence model
Step 4 of 5: Enolase 1, gene eno1 (MCA1933), UniProt Q606T2, EC 4.2.1.11
  (2R)-2-phosphoglycerate = phosphoenolpyruvate + H2O [RHEA:10164]
  Cofactors: Mg(2+)
  Location: Cytoplasm. Secreted. Cell surface
  Evidence for the pathway: by sequence model
Step 4 of 5: Enolase 2, gene eno2 (MCA2515), UniProt Q604M4, EC 4.2.1.11
  (2R)-2-phosphoglycerate = phosphoenolpyruvate + H2O [RHEA:10164]
  Cofactors: Mg(2+)
  Location: Cytoplasm. Secreted. Cell surface
  Function: Catalyzes the reversible conversion of 2-phosphoglycerate (2-PG) into phosphoenolpyruvate (PEP). It is essential for the degradation of carbohydrates via glycolysis.
  Evidence for the pathway: by sequence model
